A biosynthetic gene cluster
Organism: Streptomyces aurantiacus JA 4570 (NCBI taxon 1286094)
Biosynthetic class: NRPS, Type I; PKS
Locus: AOPZ01000014.1, positions 1-64790
Annotation: completeness unknown, quality questionable.

Genes, in cluster order
- STRAU_0320 (EPH46581.1): putative metabolite transport protein YyaJ. predicted role: transport
- STRAU_0321 (EPH46582.1): putative Polyketide synthase PksN. predicted role: biosynthetic, additional; domain order PP-binding
- STRAU_0322 (EPH46583.1): putative NADH:riboflavin 5'-phosphate oxidoreductase. predicted role: biosynthetic, additional
- STRAU_0323 (EPH46584.1): putative Cytochrome-SU2. predicted role: biosynthetic, additional; domains p450
- STRAU_0324 (EPH46585.1): hypothetical protein. predicted role: biosynthetic, additional
- STRAU_0325 (EPH46586.1): putative 3-oxoacyl-[acyl-carrier-protein] synthase 3 protein 2. predicted role: biosynthetic, additional; domains fabH
- STRAU_0326 (EPH46587.1): hypothetical protein. predicted role: biosynthetic, additional; domain order PP-binding
- STRAU_0327 (EPH46588.1): putative dehydrogenase
- STRAU_0328 (EPH46589.1): putative Pyruvate dehydrogenase E1 component subunit beta. predicted role: biosynthetic, additional
- STRAU_0329 (EPH46590.1): putative 3-methyl-2-oxobutanoate dehydrogenase subunit alpha. predicted role: biosynthetic, additional; domains DXP_synthase_N
- STRAU_0330 (EPH46591.1): putative protein MbtH. predicted role: biosynthetic, additional
- STRAU_0331 (EPH46592.1): hypothetical protein. predicted role: biosynthetic; domains LmbU
- STRAU_0332 (EPH46593.1): putative Bacitracin synthase 3. predicted role: biosynthetic, additional; domain order AMP-binding
- STRAU_0333 (EPH46594.1): hypothetical protein. predicted role: biosynthetic, additional; domain order PP-binding
- STRAU_0334 (EPH46595.1): putative Digeranylgeranylglycerophospholipid reductase 1. predicted role: biosynthetic, additional; domains DAO
- STRAU_0335 (EPH46596.1): putative Linear gramicidin synthase subunit C. predicted role: biosynthetic; domain order Condensation_LCL - AMP-binding - PCP - Epimerization - TIGR01720 - Cglyc - AMP-binding - PCP
- STRAU_0336 (EPH46597.1): putative Linear gramicidin synthase subunit C. predicted role: biosynthetic; domain order Condensation_LCL - AMP-binding - PCP - Epimerization - TIGR01720 - Condensation_DCL - AMP-binding - PCP
- STRAU_0337 (EPH46598.1): putative Dimodular nonribosomal peptide synthase. predicted role: biosynthetic; domain order Condensation_LCL - AMP-binding - PCP - Thioesterase
- STRAU_0338 (EPH46599.1): putative cadicidin biosynthesis thioesterase. predicted role: biosynthetic, additional; domain order Thioesterase
- STRAU_0339 (EPH46600.1): putative Daunorubicin/doxorubicin resistance ATP-binding protein DrrA. predicted role: transport
- STRAU_0340 (EPH46601.1): putative Daunorubicin/doxorubicin resistance ABC transporter permease protein DrrB. predicted role: transport
- STRAU_0341 (EPH46602.1): putative Surfactin synthase subunit 1. predicted role: biosynthetic, additional; domain order PCP
- STRAU_0342 (EPH46603.1): putative cytochrome. predicted role: biosynthetic, additional; domains p450
- STRAU_0343 (EPH46604.1): putative Linear gramicidin dehydrogenase LgrE. predicted role: biosynthetic, additional; domain order Thioesterase
- STRAU_0344 (EPH46605.1): putative Oleandomycin polyketide synthase, modules 5 and 6. predicted role: biosynthetic; domain order PKS_KS(Hybrid-KS) - PKS_AT - PKS_PP
- STRAU_0345 (EPH46606.1): putative Phenolphthiocerol synthesis polyketide synthase type I Pks15/1. predicted role: biosynthetic; domain order PKS_Docking_Nterm - PKS_KS(Modular-KS) - PKS_AT - PKS_DH - PKS_KR - ACP - PKS_Docking_Cterm
- STRAU_0346 (EPH46607.1): putative Phenolphthiocerol synthesis polyketide synthase type I Pks15/1. predicted role: biosynthetic; domain order PKS_Docking_Nterm - PKS_KS(Modular-KS) - PKS_AT - PKS_DH - PKS_ER - PKS_KR - PKS_PP - PKS_Docking_Cterm
- STRAU_0347 (EPH46608.1): putative Erythronolide synthase, modules 3 and 4. predicted role: biosynthetic; domain order PKS_KS(Modular-KS) - PKS_AT - PKS_PP
- STRAU_0348 (EPH46609.1): hypothetical protein
- STRAU_0349 (EPH46610.1): putative Dimodular nonribosomal peptide synthase. predicted role: biosynthetic; domain order Condensation_Starter - AMP-binding - PCP
- STRAU_0350 (EPH46611.1): hypothetical protein
- STRAU_0351 (EPH46612.1): hypothetical protein
- STRAU_0352 (EPH46613.1): hypothetical protein
- STRAU_0353 (EPH46614.1): hypothetical protein. predicted role: regulatory

Assembly line
Modules named Unk have no recorded position, so they may be out of order or listed twice.
Module Unk01 on STRAU_0332 (NRPS type1): adenylation selecting valine, serine, leucine [ATP-PPi exchange assay [PMID 27655321]]
Module Unk02 on STRAU_0335 (NRPS type1): adenylation selecting piperazic acid [Structure-based inference; Sequence-based prediction; Homology]
Module Unk03 on STRAU_0335 (NRPS type1): adenylation selecting serine, alanine, phenylalanine [ATP-PPi exchange assay [PMID 27655321]]
Module Unk04 on STRAU_0336 (NRPS type1): adenylation selecting glycine, valine, alanine, serine [ATP-PPi exchange assay [PMID 27655321]]
Module Unk05 on STRAU_0336 (NRPS type1): adenylation selecting piperazic acid [Structure-based inference; Sequence-based prediction; Homology]
Module Unk06 on STRAU_0337 (NRPS type1): adenylation selecting alanine [ATP-PPi exchange assay [PMID 27655321]]
Module Unk07 on STRAU_0349 (NRPS type1): adenylation selecting 3S-hydroxyleucine [Structure-based inference [PMID 27655321]]

References: PMID 27655321

This cluster makes aurantimycin A (MIBiG BGC0001519).

Compounds
- aurantimycin A: C38H64N8O14, 856.4542 Da; SMILES COC[C@@H]1N(O)C(=O)[C@H]2CCCNN2C(=O)[C@@H](NC(=O)[C@](C)(O)[C@]2(O)CC[C@@H](CC(C)C)[C@H](C)O2)[C@@H](OC(=O)[C@@H](C)N(O)C(=O)[C@@H]2CCCNN2C(=O)CNC1=O)C(C)C; bioactivity: antibacterial; database ids npatlas:NPA019300